Curated chemical-gene interactions, Comparative Toxicogenomics Database
Organism: Rattus norvegicus

Effects on cell and tissue processes:
- the compound analog results in decreased micturition, in Urine (PMID 21337588)
- the compound analog results in increased negative regulation of organ growth, in Kidney (PMID 21337588)
- the compound analog results in increased negative regulation of organ growth, in Liver (PMID 21337588)
- the compound analog results in decreased urate metabolic process, in Blood (PMID 21337588)
- [the compound analog results in decreased urate metabolic process] which results in increased abundance of Urea, in Blood (PMID 21337588)

Compound: 3-(3,5-dichlorophenyl)-2,4-thiazolidinedione (MeSH C532666)
